# GNA1, glucosamine 6-phosphate N-acetyltransferase (Saccharomyces cerevisiae S288c)

Lipid-related gene in the LIPID MAPS Proteome Database (LMP007257). Gene ID 850529. UniProt P43577.

Synonyms: PAT1
EC Number: 2.3.1.4
Catalytic Activity: Acetyl-CoA + D-glucosamine 6-phosphate = CoA + N-acetyl-D-glucosamine 6-phosphate.
Pathway: Nucleotide-sugar biosynthesis; UDP-N-acetyl-alpha-D- glucosamine biosynthesis; N-acetyl-alpha-D-glucosamine 1-phosphate from alpha-D-glucosamine 6-phosphate (route I): step 1/2.
Similarity: Belongs to the acetyltransferase family. GNA1 subfamily
Similarity: Belongs to the acetyltransferase family. GNA1 subfamily. {ECO:0000305}.
Similarity: Contains 1 N-acetyltransferase domain
Similarity: Contains 1 N-acetyltransferase domain. {ECO:0000255 PROSITE-ProRule:PRU00532}.
Subunit: Homodimer
Subunit: Homodimer. {ECO:0000269 PubMed:11278591}.
KEGG pathways: Amino sugar and nucleotide sugar metabolism; Biosynthesis of secondary metabolites
BioCyc pathways: UDP-N-acetyl-D-glucosamine biosynthesis II; UDP-N-acetylglucosamine biosynthesis
Reactome pathways: Asparagine N-linked glycosylation; Biosynthesis of the N-glycan precursor (dolichol lipid-linked oligosaccharide, LLO) and transfer to a nascent protein; Metabolism of proteins; Post-translational protein modification; Synthesis of substrates in N-glycan biosythesis; Synthesis of UDP-N-acetyl-glucosamine
GO function: glucosamine 6-phosphate N-acetyltransferase activity (IDA)
GO process: UDP-N-acetylglucosamine biosynthetic process (IDA)
Domains: Acyl-CoA N-acyltransferase; GNAT domain